O-Carbamoyl-deacetylcephalosporin C
KEGG compound C06568

Properties:
Formula: C15H20N4O8S
Exact mass: 416.1002
Mol weight: 416.41

Reactions:
Deacetylcephalosporin C + Carbamoyl phosphate <=> O-Carbamoyl-deacetylcephalosporin C + Orthophosphate (R05230, EC 2.1.3.7)
O-Carbamoyl-deacetylcephalosporin C + 2-Oxoglutarate + Oxygen <=> 7a-Hydroxy-O-carbamoyl-deacetylcephalosporin C + Succinate + CO2 (R05302)

Pathways:
Penicillin and cephalosporin biosynthesis (map00311)
Metabolic pathways (map01100)
Biosynthesis of secondary metabolites (map01110)

Modules:
Cephamycin C biosynthesis, aminoadipate + cycteine + valine => cephamycin C (M00673)

Cross-references:
PubChem: 8797
NIKKAJI: J2.762.442A
